EC 2.7.12.2: mitogen-activated protein kinase kinase

Other names: MAP2K; MAP kinase kinase; MAPKK; MEK; MKK
Class: Transferases (EC 2.-.-.-) > Transferring phosphorus-containing groups (EC 2.7.-.-) > Dual-specificity kinases (those acting on Ser/Thr and Tyr residues) (EC 2.7.12.-)
Reaction catalysed:
- L-seryl-[protein] + ATP = O-phospho-L-seryl-[protein] + ADP + H(+)
- L-threonyl-[protein] + ATP = O-phospho-L-threonyl-[protein] + ADP + H(+)
- L-tyrosyl-[protein] + ATP = O-phospho-L-tyrosyl-[protein] + ADP + H(+)
Rhea reactions: L-tyrosyl-[protein] + ATP = O-phospho-L-tyrosyl-[protein] + ADP + H(+) (RHEA:10596); L-seryl-[protein] + ATP = O-phospho-L-seryl-[protein] + ADP + H(+) (RHEA:17989); L-threonyl-[protein] + ATP = O-phospho-L-threonyl-[protein] + ADP + H(+) (RHEA:46608)
Comments:
- A dual-specific protein kinase and requires mitogen-activated protein kinase kinase kinase (MAPKKK) for activation.
- It is required for activation of EC 2.7.11.24.
- Phosphorylation of MEK1 by Raf involves phosphorylation of two serine residues.
- Mitogen-activated protein kinase (MAPK) signal transduction pathways are among the most widespread mechanisms of cellular regulation.
- Mammalian MAPK pathways can be recruited by a wide variety of stimuli including hormones (e.g. insulin and growth hormone), mitogens (e.g. epidermal growth factor and platelet-derived growth factor), vasoactive peptides (e.g. angiotensin-II and endothelin), inflammatory cytokines of the tumor necrosis factor (TNF) family and environmental stresses such as osmotic shock, ionizing radiation and ischemeic injury.
Cofactors recorded on its proteins: Mg(2+) (16)

Swiss-Prot proteins (75 in 29 organisms):
- Arabidopsis thaliana (Mouse-ear cress): MKK10 (Q9LQM8), MKK1 (Q94A06), MKK2 (Q9S7U9), MKK3 (O80396), MKK4 (O80397), MKK5 (Q8RXG3), MKK6 (Q9FJV0), MKK7 (Q9LPQ3), MKK8 (Q9M8J5), MKK9 (Q9FX43), MPS1 (Q84VX4)
- Bos taurus (Bovine): MAP2K6 (Q5E9X2)
- Caenorhabditis elegans: jkk-1 (G5EDT6), mek-1 (Q21307), mek-2 (Q10664), mkk-4 (Q20347), sek-1 (G5EDF7)
- Candida albicans (Yeast): STE7 (P0CY25)
- Candida albicans (strain SC5314 / ATCC MYA-2876) (Yeast): HST7 (Q5A6T5)
- Candida albicans (strain WO-1) (Yeast): HST7 (C4YLK8)
- Canis lupus familiaris (Dog) (Canis familiaris): MAP2K2 (Q1HG70)
- Cricetulus griseus (Chinese hamster) (Cricetulus barabensis griseus): MAP2K1 (Q63980)
- Cyprinus carpio (Common carp): map2k2 (Q90321)
- Danio rerio (Zebrafish) (Brachydanio rerio): map2k6 (Q9DGE0), pbk (Q6DHU8)
- Dictyostelium discoideum (Social amoeba): mekA (Q55CL6)
- Drosophila melanogaster (Fruit fly): Dsor1 (Q24324), hep (Q23977)
- Encephalitozoon cuniculi (strain GB-M1) (Microsporidian parasite): MPS1 (Q8SSH4)
- Gallus gallus (Chicken): MAP2K2 (Q90891)
- Homo sapiens (Human): MAP2K1 (Q02750), MAP2K2 (P36507), MAP2K3 (P46734), MAP2K4 (P45985), MAP2K5 (Q13163), MAP2K6 (P52564), MAP2K7 (O14733), PBK (Q96KB5)
- Leishmania mexicana: MKK4 (Q9GRT1), MKK5 (Q0PKV7)
- Mus musculus (Mouse): Map2k1 (P31938), Map2k2 (Q63932), Map2k3 (O09110), Map2k4 (P47809), Map2k5 (Q9WVS7), Map2k6 (P70236), Map2k7 (Q8CE90), Pbk (Q9JJ78)
- Mycosarcoma maydis (Corn smut fungus) (Ustilago maydis): FUZ7 (Q99078)
- Nicotiana tabacum (Common tobacco): SIPKK (A0A1S4CGX4), SIPK (A0A1S3Z5Y0)
- Oryctolagus cuniculus (Rabbit): MAP2K1 (P29678)
- Oryza sativa subsp. japonica (Rice): MKK1 (Q5QN75)
- Pan troglodytes (Chimpanzee): MAP2K1 (Q9XT09)
- Physcomitrium patens (Spreading-leaved earth moss) (Physcomitrella patens): MKK1a (A9RWC9), MKK1b (A9SR33), MKK1c (A9S5R3)
- Rattus norvegicus (Rat): Map2k1 (Q01986), Map2k2 (P36506), Map2k5 (Q62862), Map2k7 (Q4KSH7)
- Saccharomyces cerevisiae (strain ATCC 204508 / S288c) (Baker's yeast): MKK1 (P32490), MKK2 (P32491), MPS1 (P54199), PBS2 (P08018), STE7 (P06784)
- Schizosaccharomyces pombe (strain 972 / ATCC 24843) (Fission yeast): byr1 (P10506), skh1 (Q9Y884), wis1 (P33886)
- Serinus canaria (Island canary) (Fringilla canaria): MAP2K1 (Q91447)
- Verticillium dahliae (strain VdLs.17 / ATCC MYA-4575 / FGSC 10137) (Verticillium wilt): PBS2 (G2WX04), VST7 (G2XEP1)
- Xenopus laevis (African clawed frog): map2k1 (Q05116), map2k2 (Q07192), map2k3 (P39746)
